Organism: Staphylococcus aureus (strain Mu50 / ATCC 700699)

Member: Formate--tetrahydrofolate ligase, gene fhs (SAV1732), UniProt Q99TD2, EC 6.3.4.3
  (6S)-5,6,7,8-tetrahydrofolate + formate + ATP = (6R)-10-formyltetrahydrofolate + ADP + phosphate [RHEA:20221]
  Evidence for the pathway: by sequence model
Member: Bifunctional protein FolD, gene folD (SAV1063), UniProt Q99V34, EC 1.5.1.5, 3.5.4.9
  (6R)-5,10-methylene-5,6,7,8-tetrahydrofolate + NADP(+) = (6R)-5,10-methenyltetrahydrofolate + NADPH [RHEA:22812]
  (6R)-5,10-methenyltetrahydrofolate + H2O = (6R)-10-formyltetrahydrofolate + H(+) [RHEA:23700]
  Function: Catalyzes the oxidation of 5,10-methylenetetrahydrofolate to 5,10-methenyltetrahydrofolate and then the hydrolysis of 5,10-methenyltetrahydrofolate to 10-formyltetrahydrofolate.
  Evidence for the pathway: by sequence model
Member: Serine hydroxymethyltransferase, gene glyA (SAV2113), UniProt P66803, EC 2.1.2.1
  (6R)-5,10-methylene-5,6,7,8-tetrahydrofolate + glycine + H2O = (6S)-5,6,7,8-tetrahydrofolate + L-serine [RHEA:15481]
  Cofactors: pyridoxal 5'-phosphate
  Location: Cytoplasm
  Evidence for the pathway: by sequence model

Pathway: tetrahydrofolate interconversion (one-carbon metabolism) in Staphylococcus aureus (strain Mu50 / ATCC 700699).
